# Methsuximide (USP)
KEGG drug D00404
Also called: Mesuximide (INN); Celontin (TN)

## Properties
- Formula: C12H13NO2
- Exact mass: 203.0946
- Mol weight: 203.24

## Efficacy
- Anticonvulsant

## Targets
- CACNA1-T

## Pathways of the targets
- MAPK signaling pathway (hsa04010)
- Calcium signaling pathway (hsa04020)

## Class
- Neuropsychiatric agent
- DG03199  Antiepileptic agent
- DG02033  Succinimide antiepileptic

## Classification
- Anatomical Therapeutic Chemical (ATC) classification > N NERVOUS SYSTEM > N03 ANTIEPILEPTICS > N03A ANTIEPILEPTICS > N03AD Succinimide derivatives > N03AD03 Mesuximide
- USP drug classification > Anticonvulsants > Calcium Channel Modifying Agents > Methsuximide
- Drug groups > Neuropsychiatric agent > DG03199  Antiepileptic agent > DG02033  Succinimide antiepileptic
- Drug classes > Neuropsychiatric agent > DG03199  Antiepileptic agent
- Target-based classification of drugs > Ion channels > Voltage-gated ion channels > Calcium channels > CACNA1-T

## Comment
- Succinimide derivative
- ATC code: N03AD03
- Product: D00404<US>

## Cross-references
- CAS: 77-41-8
- PubChem: 7847470
- LigandBox: D00404
- NIKKAJI: J4.203J
